Pathway: glycolysis
Organism: Sinorhizobium medicae (strain WSM419) (Ensifer medicae)

Class: Carbohydrate degradation

Sub-pathway: D-glyceraldehyde 3-phosphate and glycerone phosphate from D-glucose
Step 2 of 4: Glucose-6-phosphate isomerase, gene pgi (Smed_0109), UniProt A6U5N9, EC 5.3.1.9
  alpha-D-glucose 6-phosphate = beta-D-fructose 6-phosphate [RHEA:11816]
  Location: Cytoplasm
  Evidence for the pathway: by sequence model
Step 2 of 4: Glucose-6-phosphate isomerase, gene pgiA (Smed_2463), UniProt A6UCB5, EC 5.3.1.9
  alpha-D-glucose 6-phosphate = beta-D-fructose 6-phosphate [RHEA:11816]
  Location: Cytoplasm
  Evidence for the pathway: by sequence model
Step 4 of 4: Fructose-bisphosphate aldolase, gene cbbA (Smed_3923), UniProt P56888, EC 4.1.2.13
  beta-D-fructose 1,6-bisphosphate = D-glyceraldehyde 3-phosphate + dihydroxyacetone phosphate [RHEA:14729]
  Cofactors: Zn(2+)

Sub-pathway: pyruvate from D-glyceraldehyde 3-phosphate
Step 2 of 5: Phosphoglycerate kinase, gene pgk (Smed_2653), UniProt A6UCV3, EC 2.7.2.3
  (2R)-3-phosphoglycerate + ATP = (2R)-3-phospho-glyceroyl phosphate + ADP [RHEA:14801]
  Location: Cytoplasm
  Evidence for the pathway: by sequence model
Step 3 of 5: 2,3-bisphosphoglycerate-dependent phosphoglycerate mutase, gene gpmA (Smed_3372), UniProt A6UEW3, EC 5.4.2.11
  (2R)-2-phosphoglycerate = (2R)-3-phosphoglycerate [RHEA:15901]
  Evidence for the pathway: by sequence model
Step 4 of 5: Enolase, gene eno (Smed_1072), UniProt A6U8E5, EC 4.2.1.11
  (2R)-2-phosphoglycerate = phosphoenolpyruvate + H2O [RHEA:10164]
  Cofactors: Mg(2+)
  Location: Cytoplasm. Secreted. Cell surface
  Function: Catalyzes the reversible conversion of 2-phosphoglycerate (2-PG) into phosphoenolpyruvate (PEP). It is essential for the degradation of carbohydrates via glycolysis.
  Evidence for the pathway: by sequence model
